Organism: Homo sapiens
Assembly: Heterotetramer

Components:
1. RBX1 (E3 ubiquitin-protein ligase RBX1, UniProt P62877), 1 copy
2. CUL4A (Cullin-4A, UniProt Q13619), 1 copy
3. DDB1 (DNA damage-binding protein 1, UniProt Q16531), 1 copy
4. WDTC1 (WD and tetratricopeptide repeats protein 1, UniProt Q8N5D0), 1 copy

EC: 2.3.2.27
Reactome: R-HSA-976149
PDB structures: 3I7N
Evidence: biological system reconstruction evidence based on inference from background scientific knowledge used in manual assertion (ECO:0005547)
References: PMID 19966799, PMID 16949367, PMID 27113764

Complex: CRL4-DCAF9 E3 ubiquitin ligase complex, CUL4A variant
Complex Portal accession: CPX-2787
Also called: CRL4-WDTC1 E3 ubiquitin ligase complex, CUL4A variant; CRL4(WDTC); CRL4(DCAF9)

E3 ubiquitin ligase which catalyzes the transfer of ubiquitin from an E2 enzyme to a substrate bound to a substrate receptor WDTC1/DCAF9. The complex is active in the negative regulation of adipogenesis and fat formation.

Properties: The cullin protein (CUL4A/B) acts as an assembly factor that provides a scaffold for assembly of a RING box-domain protein (RBX1), the adaptor protein (DDB1) and a substrate receptor known as a DCAFs (DDB1 and Cullin4-Associated Factor) recruited by DDB1 which in turn recognize specific substrate proteins for ubiquitination. DDB1 uses one of its three beta-propeller domains to anchor to the N-terminal region of CUL4 whilst the other two form an interwoven double-propeller U-shaped fold which provide a binding surface for DCAF proteins.

Gene Ontology: Cul4A-RING E3 ubiquitin ligase complex (GO:0031464); ubiquitin binding (GO:0043130); ubiquitin protein ligase activity (GO:0061630); negative regulation of adipose tissue development (GO:1904178)